beta-homoalanine-beta-homoleucine (cpd23801) in ModelSEED biochemistry

formula C11H22N2O3, charge 0, mass 230.0; SMILES CC(C)C[C@@H](CC(=O)[O-])NC(=O)C[C@H](C)[NH3+]; InChIKey YVNOSMHDDYFOEO-IUCAKERBSA-N

Synonyms: L-beta-homoalanyl-L-beta-homoleucine

MetaCyc CPD-13261

Formed in:
- H2O [inside] + ATP [inside] + beta-homoalanine-beta-homoleucine [outside] => ADP [inside] + Phosphate [inside] + H+ [inside] + beta-homoalanine-beta-homoleucine [inside] (rxn18644, EC 3.6.3.23)
- H2O + beta-homovaline-beta-homoalanine-beta-homoleucine <=> L-beta-Leucine + beta-homoalanine-beta-homoleucine (rxn22777, EC 3.4.11.25)